(2E)-2-methyl-4,6-dioxohept-2-enedioate (cpd35630) in ModelSEED biochemistry

formula C8H6O6, charge -2, mass 198.132; SMILES C/C(=C\C(=O)CC(=O)C(=O)[O-])C(=O)[O-]; InChIKey FLEYITPUELIUDL-DUXPYHPUSA-L

MetaCyc CPD-18271

Formed in:
- O2 + 3-methylgentisate => H+ + (2E)-2-methyl-4,6-dioxohept-2-enedioate (rxn48138)
Consumed in:
- H2O + (2E)-2-methyl-4,6-dioxohept-2-enedioate => Pyruvate + H+ + Citraconate (rxn47240)